MNXR194054: sterol O-acyltransferase

Reaction: a long-chain fatty acyl-CoA (MNXM146118) + a sterol (MNXM740643) = a long-chain 3-hydroxysterol ester (MNXM1561460) + CoA (MNXM727276)
Not balanced or not checked.
Compounds:
- a long-chain fatty acyl-CoA (MNXM146118; chebi:83139), C22H31N7O17P3S*, charge -4, SMILES [*]C(=O)SCCNC(=O)CCNC(=O)[C@H](O)C(C)(C)COP(=O)([O-])OP(=O)([O-])OC[C@H]1O[C@@H](N2C=NC3=C2N=CN=C3N)[C@H](O)[C@@H]1OP(=O)([O-])[O-]
- a sterol (MNXM740643; chebi:15889), C19H31O*, charge 0, SMILES [*]C1CCC2C3CCC4CC(O)CCC4(C)C3CCC12C
- a long-chain 3-hydroxysterol ester (MNXM1561460; chebi:232093), C20H30O2*2, charge 0, SMILES [*]C(=O)OC1CCC2(C)C(CCC3C4CCC([*])C4(C)CCC32)C1
- CoA (MNXM727276; chebi:57287), C21H32N7O16P3S, charge -4, SMILES CC(C)(COP(=O)([O-])OP(=O)([O-])OC[C@H]1O[C@@H](N2C=NC3=C2N=CN=C3N)[C@H](O)[C@@H]1OP(=O)([O-])[O-])[C@@H](O)C(=O)NCCC(=O)NCCS
EC numbers: 2.3.1.26 (sterol O-acyltransferase)

The same reaction in each source database:
- Rhea 59816: a sterol + a long-chain fatty acyl-CoA = a long-chain 3-hydroxysterol ester + CoA
